MNXR184109: very-long-chain acyl-CoA dehydrogenase

Reaction: Very-long-chain trans-2,3-dehydroacyl-CoA (MNXM163004) + a reduced electron-transfer flavoprotein (MNXM2229) = an oxidized electron-transfer flavoprotein (MNXM53428) + Very-long-Chain-234-Saturated-acyl-CoAs (MNXM728072)
Not balanced or not checked.
EC numbers: 1.3.8.9 (very-long-chain acyl-CoA dehydrogenase)

The same reaction in each source database:
- ModelSEED rxn41545: H+ + ETF-Oxidized + Very-long-Chain-234-Saturated-acyl-CoAs = ETF-Reduced + Very-Long-Chain-Trans-23-Dehydroacyl-CoA
